Organism: Homo sapiens
Source: CollecTRI2
Regulator class: DNA-binding transcription factor
Content: signed links from curated resources and from text mining of abstracts (ExTRI2); counts in brackets are statements of an increase or a decrease

Activated targets (20):
- ITGAX (integrin subunit alpha X): ExTRI2; PMID 23408925
- MMP2 (matrix metallopeptidase 2): ExTRI2 (2 up, 0 down); PMID 26062523
- PSMB9 (proteasome 20S subunit beta 9): ExTRI2; PMID 23408925
- ICAM1 (intercellular adhesion molecule 1): ExTRI2; PMID 17667526
- CD83 (CD83 molecule): ExTRI2; PMID 17667526
- AKT1 (AKT serine/threonine kinase 1): ExTRI2 (2 up, 0 down); PMID 19180118, 24806332, 26062523
- TAP1 (transporter 1, ATP binding cassette subfamily B member): ExTRI2; PMID 23408925
- TERT (telomerase reverse transcriptase): ExTRI2 (2 up, 0 down); PMID 25481751
- STAT5A (signal transducer and activator of transcription 5A): ExTRI2; PMID 19180118
- VEGFA (vascular endothelial growth factor A): ExTRI2 (3 up, 0 down); PMID 26062523
- BCL2 (BCL2 apoptosis regulator): ExTRI2; PMID 19180118
- TAP2 (transporter 2, ATP binding cassette subfamily B member): ExTRI2; PMID 23408925
- CFLAR (CASP8 and FADD like apoptosis regulator): ExTRI2; PMID 21181158
- MMP9 (matrix metallopeptidase 9): ExTRI2 (2 up, 0 down); PMID 26062523, 24806332
- BCL2L1 (BCL2 like 1): ExTRI2; PMID 19180118
- CD86 (CD86 molecule): ExTRI2; PMID 17667526
- TAPBP (TAP binding protein): ExTRI2; PMID 23408925
- CD40 (CD40 molecule): ExTRI2 (2 up, 0 down); PMID 17667526, 23408925
- CCR7 (C-C motif chemokine receptor 7): ExTRI2 (2 up, 0 down); PMID 17667526, 23408925
- EGR1 (early growth response 1): ExTRI2 (2 up, 0 down); PMID 37587150

Repressed targets (8):
- JAK3 (Janus kinase 3): ExTRI2; PMID 19180118
- TCF3 (transcription factor 3): ExTRI2; PMID 36233173
- RUVBL1 (RuvB like AAA ATPase 1): ExTRI2 (0 up, 3 down); PMID 38042247
- CXCL10 (C-X-C motif chemokine ligand 10): GOA, SIGNOR (0 up, 4 down); PMID 26560478
- BAX (BCL2 associated X, apoptosis regulator): ExTRI2; PMID 19180118
- CCL5 (C-C motif chemokine ligand 5): GOA, SIGNOR (0 up, 4 down); PMID 26560478
- BCL2L11 (BCL2 like 11): ExTRI2; PMID 19180118
- FAS (Fas cell surface death receptor): ExTRI2; PMID 21181158

Targets with no sign in the literature, given a positive sign by the database's default rules (1):
- SPP1 (secreted phosphoprotein 1): ExTRI2; PMID 28105936

Regulator: IRX2 (iroquois homeobox 2)
